FAD biosynthesis in Korarchaeum cryptofilum (strain OPF8)

Class: Cofactor biosynthesis

Sub-pathway: FAD from FMN
Step 1 of 1: FAD synthase, gene ribL (Kcr_0065), UniProt B1L7J8, EC 2.7.7.2
  FMN + ATP + H(+) = FAD + diphosphate [RHEA:17237]
  Cofactors: a divalent metal cation
  Function: Catalyzes the transfer of the AMP portion of ATP to flavin mononucleotide (FMN) to produce flavin adenine dinucleotide (FAD) coenzyme.
  Evidence for the pathway: by sequence model
